Organism: Shigella dysenteriae serotype 1 (strain Sd197)

Sub-pathway: S-methyl-5-thio-alpha-D-ribose 1-phosphate from S-methyl-5'-thioadenosine (hydrolase route)
Step 1 of 2: 5'-methylthioadenosine/S-adenosylhomocysteine nucleosidase, gene mtnN (SDY_0175), UniProt Q32JU9, EC 3.2.2.9
  S-adenosyl-L-homocysteine + H2O = S-(5-deoxy-D-ribos-5-yl)-L-homocysteine + adenine [RHEA:17805]
  S-methyl-5'-thioadenosine + H2O = 5-(methylsulfanyl)-D-ribose + adenine [RHEA:13617]
  5'-deoxyadenosine + H2O => 5-deoxy-D-ribose + adenine [RHEA:29859]
  Function: Catalyzes the irreversible cleavage of the glycosidic bond in both 5'-methylthioadenosine (MTA) and S-adenosylhomocysteine (SAH/AdoHcy) to adenine and the corresponding thioribose, 5'-methylthioribose and S-ribosylhomocysteine, respectively. Also cleaves 5'-deoxyadenosine, a toxic by-product of radical S-adenosylmethionine (SAM) enzymes, into 5-deoxyribose and adenine. Thus, is required for in vivo function of the radical SAM enzymes biotin synthase and lipoic acid synthase, that are inhibited by 5'-deoxyadenosine accumulation.
  Evidence for the pathway: by sequence model

Pathway: L-methionine biosynthesis via salvage pathway (amino-acid biosynthesis) in Shigella dysenteriae serotype 1 (strain Sd197).
